A microbial biotransformation rule
Aerobic Likelihood: Neutral
EAWAG-BBD Reaction(s):
- Adamantanone (O=C1C2CC3CC(C2)CC1C3) + NADH + H+ + O2 => 4-Oxahomoadamantan-5-one (O=C1OC2CC3CC(C2)CC1C3) + NAD+ + H2O; catalysed by 2,5-diketocamphane 1,2-monooxygenase (EC 1.14.13.162); reference: Selifonov SA. Biochem Biophys Res Commun (1992) 186(3): 1429-36.
- Cyclohexanone (O=C1CCCCC1) + NADPH + O2 => 1-Oxa-2-oxocycloheptane (O=C1CCCCCO1) + NADP+ + OH-; catalysed by cyclohexanone 1,2-monooxygenase (EC 1.14.13.22); reference: Trudgill PW. Methods Enzymol (1990) 188: 70-7.
- 2,5-Diketocamphane (CC1(C)C2CC(=O)C1(C)CC2=O) + NADH + H+ + O2 => 2-Oxo-delta3-4,5,5-trimethylcyclopentenylacetate (CC1=CC(=O)C(CC([O-])=O)C1(C)C) + NAD+ + H2O; catalysed by 2,5-diketocamphane 1,2-monooxygenase (EC 1.14.13.162); via [5-Oxo-1,2-campholide]; rule bt0271: 5-Oxo-1,2-campholide to 2-Oxo-4,5,5-trimethylcyclopenenylacetate derivative; reference: Jones KH, Smith RT, Trudgill PW. J Gen Microbiol (1993) 139(4): 797-805.
- (1S,4R)-1-Hydroxy-2-oxolimonene (CC(=C)[C@@H]1CC[C@](C)(O)C(=O)C1) + NADPH + O2 => (3R)-3-Isopropenyl-6-oxoheptanoate (CC(=C)[C@H](CCC(C)=O)CC([O-])=O) + NADP+ + OH-; catalysed by 1-hydroxy-2-oxolimonene 1,2-monooxygenase (EC 1.14.13.-); via [7-Hydroxy-4-isopropenyl-7-methyl-2-oxo-oxepanone]; rule bt0024: Lactone to Hydroxycarboxylate; reference: van der Werf MJ, Swarts HJ, de Bont JA. Appl Environ Microbiol (1999) 65(5): 2092-102.
- 5-Hydroxyadamantan-2-one (OC12CC3CC(C1)C(=O)C(C3)C2) + NADH + H+ + O2 => 1-Hydroxy-4-oxahomoadamantan-5-one (OC12CC3CC(C1)OC(=O)C(C3)C2) + NAD+ + H2O; catalysed by 2,5-diketocamphane 1,2-monooxygenase (EC 1.14.13.162); reference: Selifonov SA. Biochem Biophys Res Commun (1992) 186(3): 1429-36.
- 1-Indanone (O=C1CCc2ccccc12) + O2 + 2H+ + 2e- => 3,4-Dihydrocoumarin (O=C1CCc2ccccc2O1) + H2O; catalysed by 1-indanone monooxygenase (EC 1.14.-.-); reference: Casellas M, Grifoll M, Bayona JM, Solanas AM. Appl Environ Microbiol (1997) 63(3): 819-26.
- 2-Indanone (O=C1Cc2ccccc2C1) + 1/2O2 => 3-Isochromanone (O=C1Cc2ccccc2CO1); catalysed by 2-indanone monooxygenase (EC 1.14.-.-); reference: Casellas M, Grifoll M, Bayona JM, Solanas AM. Appl Environ Microbiol (1997) 63(3): 819-26.
- 2-Oxo-delta3-4,5,5-trimethylcyclopentenylacetyl-CoA (CC1=CC(=O)C(CC(=O)SCCNC(=O)CCNC(=O)C(O)C(C)(C)COP(O)(=O)OP(O)(=O)OCC2OC(C(O)C2OP(O)(O)=O)n2cnc3c(N)ncnc23)C1(C)C) + NADH + H+ + O2 => delta2,5-3,4,4-Trimethylpimelyl-CoA (C\C(=C\C([O-])=O)C(C)(C)\C=C\C(=O)SCCNC(=O)CCNC(=O)C(O)C(C)(C)COP(O)(=O)OP(O)(=O)OCC1OC(C(O)C1OP(O)(O)=O)n1cnc2c(N)ncnc12) + NAD+ + H2O; catalysed by 2-oxo-delta3-4,5,5-trimethylcyclopentenylacetyl-CoA 1,2-monooxygenase (EC 1.14.13.160); via [5-Hydroxy-3,4,4-trimethyl-delta2-pimelyl-CoA-delta-lactone]; rule bt0288: 5-Hydroxy-3,4,4-trimethyl-delta2-pimelyl-CoA-delta-lactone to delta2,5-3,4,4-Trimethylpimelyl-CoA derivative; reference: Ougham HJ, Taylor DG, Trudgill PW. J Bacteriol (1983) 153(1): 140-52.
Comments:
Baeyer-Villiger oxidation of saturated rings. Based on M. D. Mihovilovic (2006) Curr Org Chem 10:1265-1287.
Similarities:
bt0423: Acetophenone derivative --> Acetylphenol derivative
Enzymes whose known reactions match this rule in silico (enviLink):  (EC 1.14.-.-); monocyclic monoterpene ketone monooxygenase (EC 1.14.13.105); cyclopentanone monooxygenase (EC 1.14.13.16); (2,2,3-trimethyl-5-oxocyclopent-3-enyl)acetyl-CoA 1,5-monooxygenase (EC 1.14.13.160); pentalenolactone D synthase (EC 1.14.13.170); neopentalenolactone D synthase (EC 1.14.13.171); cyclohexanone monooxygenase (EC 1.14.13.22); 6-oxocineole dehydrogenase (EC 1.14.13.51); ketosteroid monooxygenase (EC 1.14.13.54); 2-hydroxycyclohexanone 2-monooxygenase (EC 1.14.13.66); 2,5-diketocamphane 1,2-monooxygenase (EC 1.14.14.108).

Rule bt0071: cyclic Ketone -> cyclic Ester.